Organism: Methanosarcina acetivorans (strain ATCC 35395 / DSM 2834 / JCM 12185 / C2A)

Sub-pathway: AMP from IMP
Step 1 of 2: Adenylosuccinate synthetase 1, gene purA1 (MA_1919), UniProt Q8TPJ2, EC 6.3.4.4
  IMP + L-aspartate + GTP = N(6)-(1,2-dicarboxyethyl)-AMP + GDP + phosphate + 2 H(+) [RHEA:15753]
  Cofactors: Mg(2+)
  Location: Cytoplasm
  Function: Plays an important role in the de novo pathway of purine nucleotide biosynthesis. Catalyzes the first committed step in the biosynthesis of AMP from IMP.
  Evidence for the pathway: by sequence model
Step 1 of 2: Adenylosuccinate synthetase 2, gene purA2 (MA_4118), UniProt Q8TIM8, EC 6.3.4.4
  IMP + L-aspartate + GTP = N(6)-(1,2-dicarboxyethyl)-AMP + GDP + phosphate + 2 H(+) [RHEA:15753]
  Cofactors: Mg(2+)
  Location: Cytoplasm
  Evidence for the pathway: by sequence model

Pathway: AMP biosynthesis via de novo pathway (purine metabolism) in Methanosarcina acetivorans (strain ATCC 35395 / DSM 2834 / JCM 12185 / C2A).
